Organism: Homo sapiens

Regulation collected from pathway and interaction resources:
1. Binding partners, no direction known: NPHP1 [HPRD, SPIKE; PMID 12872122, 16713569]; UNC119 [HINT, IntAct, Lit-BM-17; PMID 27481943, 33961781, 22960633, 26186194, 27173435]

Intercellular roles and location: ecm, intracellular

Target: NPHP3
Identifier: Q7Z494
Protein name: Nephrocystin-3